Protein glycosylation in Aedes aegypti (Yellowfever mosquito) (Culex aegypti)

Class: Protein modification

Member: O-glucosyltransferase rumi homolog, gene AAEL011121, UniProt Q16QY8, EC 2.4.1.-
  Location: Endoplasmic reticulum lumen. Secreted
  Function: Protein O-glucosyltransferase. Catalyzes the reaction that attaches glucose through an O-glycosidic linkage to a conserved serine residue found in the consensus sequence C-X-S-X-[PA]-C in epidermal growth factor-like repeats. Regulates Notch signaling by glucosylating Notch in the ER, glucosylation is required for the correct folding and cleavage of Notch.
  Evidence for the pathway: by similarity
